Sytalpha, Synaptotagmin alpha (Drosophila melanogaster)
=======================================================

Lipid-related gene in the LIPID MAPS Proteome Database (LMP009040). Gene ID 35068. UniProt Q9I7M6, C0HDP4.

Synonyms: CG5559; Dmel\CG5559; dsytalpha; Syt alpha; Syt3; SYT3; sytalpha
Map Location: 36D-36D
Similarity: Contains 2 C2 domains.
GO function: calcium-dependent phospholipid binding (NAS)
GO process: neurotransmitter secretion (NAS); vesicle-mediated transport (NAS)
GO component: plasma membrane (IDA)
Domains: C2 domain